Proteins that act on one lipid class (a kind of Ganglioside), from SwissLipids.
SMILES: O[C@H](*)[C@H](CO[*])NC(*)=O

Proteins acting on it or on its members in Rattus norvegicus (Rat): B4galnt1 (Beta-1,4 N-acetylgalactosaminyltransferase 1)
Proteins acting on it or on its members in Homo sapiens (Human): NEU4 (Sialidase-4), B4GALNT1 (Beta-1,4 N-acetylgalactosaminyltransferase 1), HEXA (Beta-hexosaminidase subunit alpha)
Proteins acting on it or on its members in Mus musculus (Mouse): B3galt4 (Beta-1,3-galactosyltransferase 4)

This is Ganglioside GM2.